ADGRF2P (G protein-coupled receptor 111)
Signalling relations curated in SPIKE. Organism: Homo sapiens.

Member of: Adhesion GPCRs (family)